Organism: Vibrionales
Source: RegPrecise 3
Regulator type: RNA regulatory element
Genomes: Vibrio vulnificus CMCP6 (3 genes); Vibrio parahaemolyticus RIMD 2210633 (3 genes); Vibrio cholerae O1 biovar eltor str. N16961 (1 genes); Photobacterium profundum SS9 (3 genes); Vibrio fischeri ES114 (6 genes); Vibrio angustum S14 (1 genes); Vibrio salmonicida LFI1238 (6 genes); Vibrio shilonii AK1 (1 genes); Vibrio splendidus LGP32 (14 genes); Vibrio harveyi ATCC BAA-1116 (1 genes)

Regulated gene orthologs, most conserved first:
- btuB (Outer membrane vitamin B12 receptor BtuB): 10 of 10 genomes (VV1_1173, VP2938, VC0156, PBPRA3464, VF_2435, VAS14_23134, VSAL_I2886, VSAK1_13281, VS_2998, VIBHAR_00261)
- COG2102 (Hypothetical amidotransferase related to B12 salvage): 6 of 10 genomes (VV1_1174, VP2937, PBPRA3463, VF_2434, VSAL_I2885, VS_2997)
- COG0796 (putative glutamate racemase (EC 5.1.1.3)): 6 of 10 genomes (VV1_1175, VP2936, PBPRA3462, VF_2433, VSAL_I2884, VS_2996)
- btuF (Vitamin B12 ABC transporter, B12-binding component BtuF): 2 of 10 genomes (VF_A0973, VSAL_II1074)
- btuC (Vitamin B12 ABC transporter, permease component BtuC): 2 of 10 genomes (VF_A0972, VSAL_II1075)
- btuD (Vitamin B12 ABC transporter, ATPase component BtuD): 2 of 10 genomes (VF_A0971, VSAL_II1076)
- cbiD (Cobalt-precorrin-6 synthase, anaerobic): 1 of 10 genomes (VS_2661)
- cbiC (Cobalt-precorrin-8x methylmutase (EC 5.4.1.2)): 1 of 10 genomes (VS_2662)
- cbiET (Cobalt-precorrin-6y C5-methyltransferase (EC 2.1.1.-) / Cobalt-precorrin-6y C15-methyltransferase [decarboxylating] (EC 2.1.1.-)): 1 of 10 genomes (VS_2663)
- cbiL (Cobalt-precorrin-2 C20-methyltransferase (EC 2.1.1.130)): 1 of 10 genomes (VS_2664)
- cbiG (Cobalamin biosynthesis protein CbiG): 1 of 10 genomes (VS_2665)
- cbiK (Sirohydrochlorin cobaltochelatase CbiK (EC 4.99.1.3)): 1 of 10 genomes (VS_2666)
- cbiH (Cobalt-precorrin-3b C17-methyltransferase): 1 of 10 genomes (VS_2667)
- cbiF (Cobalt-precorrin-4 C11-methyltransferase (EC 2.1.1.133)): 1 of 10 genomes (VS_2668)
- cbiB (Adenosylcobinamide-phosphate synthase): 1 of 10 genomes (VS_2669)
- cobD (L-threonine 3-O-phosphate decarboxylase (EC 4.1.1.81)): 1 of 10 genomes (VS_2670)
- cbiA (Cobyrinic acid A,C-diamide synthase): 1 of 10 genomes (VS_2671)

Regulog: Cobalamin - Vibrionales
Biological process: Cobalamin biosynthesis
Effector: Adenosylcobalamin
Regulator family: RF00174
